ENO2 (Homo sapiens): relations recorded in HumanCyc
Pathway Commons derived these pairs by rule from the database's reactions. Any PMIDs belong to those reactions, and may not test the pair.

ENO2 catalyses a step that follows the step catalysed by MINPP1 [PMID 2045099, 18413611].
ENO2 catalyses a step that precedes the step catalysed by NANS [PMID 5939, 2045099, 2462567, 3208766, 3529090, 4413246 and 4 more].